ACOX3: pathway-derived functional interactions
Reactome functional interaction network. Organism: Homo sapiens.

ACOX3 is functionally linked, without direction, to [same complex, shared input] PEX10, PEX12, PEX13, PEX14, PEX2, PEX5.